KICS2: pathway-derived functional interactions
Reactome functional interaction network. Organism: Homo sapiens.

- KICS2 inhibits (-) [inhibition, same complex] CASTOR1, CASTOR2, SAMTOR, SESN1, SESN2.
- KICS2 is functionally linked, without direction, to [activation, inhibition] ATP6V0B, ATP6V0C, ATP6V0D1, ATP6V0D2, ATP6V0E1, ATP6V0E2, ATP6V1A, ATP6V1B1, ATP6V1B2, ATP6V1C1, ATP6V1C2, ATP6V1D, ATP6V1E1, ATP6V1E2, ATP6V1F, ATP6V1G1, ATP6V1G2, ATP6V1G3, ATP6V1H, LAMTOR1, LAMTOR2, LAMTOR3, LAMTOR4, LAMTOR5, MLST8, MTOR, RHEB, RPTOR, RRAGA, RRAGB, RRAGC, RRAGD, TCIRG1.
- KICS2 is functionally linked, without direction, to [same complex, same reaction] DEPDC5, ITFG2, KPTN, MIOS, NPRL2, NPRL3, SEC13, SEH1L, SZT2, WDR24, WDR59.